Organism: Homo sapiens
Location: Cytoplasm; Golgi apparatus membrane; Peripheral membrane protein; Cytoplasmic side
General function: Involved in ARF GTPase activator activity
Specific function: GTPase-activating protein (GAP) for ADP ribosylation factor 1 (ARF1). Implicated in coatomer-mediated protein transport between the Golgi complex and the endoplasmic reticulum. Hydrolysis of ARF1-bound GTP may lead to dissociation of coatomer from Golgi-derived membranes to allow fusion with target membranes
Domains: ArfGap (PF01412)

## Associated metabolites
Guanosine triphosphate

## Gene Ontology
Function: cation binding; gtpase regulator activity; nucleoside-triphosphatase regulator activity; enzyme regulator activity; small gtpase regulator activity; arf gtpase activator activity; ion binding; zinc ion binding; transition metal ion binding; binding; metal ion binding
Process: regulation of nucleotide catabolic process; regulation of nucleotide metabolic process; regulation of purine nucleotide catabolic process; regulation of gtp catabolic process; regulation of gtpase activity; regulation of ras gtpase activity; regulation of arf gtpase activity; regulation of nucleobase, nucleoside, nucleotide and nucleic acid metabolic process; regulation of cellular metabolic process; regulation of metabolic process; regulation of biological process; biological regulation

## References
PMID 14702039, PMID 15489334, PMID 18669648, PMID 19690332, PMID 18691976, PMID 17081983, PMID 19413330, PMID 17974005, PMID 12880961, PMID 14690497, PMID 17760859

Protein: ADP-ribosylation factor GTPase-activating protein 2 (gene ARFGAP2, UniProt Q8N6H7, HMDBP08306, locus 11p11.2-p11.12); also called ARF GAP 2, GTPase-activating protein ZNF289, Zinc finger protein 289